Cpa5 (MGI:MGI:1921899)
Organism: Mus musculus
Type: Gene Ontology causal activity model

Annotated activities:
- Cpa5 has peptidase activity [direct assay: PMID 11836249]